Ortholog: 2,5-diketocamphane 1,2-monooxygenase
KEGG ortholog K21731
Symbol: camP
EC: 1.14.14.108

## Reactions catalysed
  (+)-Bornane-2,5-dione + Reduced FMN + Oxygen <=> 5-Oxo-1,2-campholide + FMN + H2O (R04102)

## Pathways
  Pinene, camphor and geraniol degradation (map00907)
  Microbial metabolism in diverse environments (map01120)
